SPRR3 (small proline-rich protein 3)
Signalling relations curated in SPIKE. Organism: Homo sapiens.

- Interacts with: NFKBIA (Y2H) [PMID 17145710]